A biochemical reaction

Equation
Lithocholoyl-CoA + Cholic acid <=> Lithocholic acid + Choloyl-CoA

Compounds
  Cholic acid (C00695, C24H40O5)
  Choloyl-CoA (C01794, C45H74N7O20P3S)
  Lithocholic acid (C03990, C24H40O3)
  Lithocholoyl-CoA (C21449, C45H74N7O18P3S)

Substrate-product pairs
  Cholic acid / Choloyl-CoA (RC00014)
  Lithocholic acid / Lithocholoyl-CoA (RC00014)

The reaction described above: lithocholoyl-CoA:cholate CoA-transferase
KEGG reaction R11539

Enzymes
  3.1.2.27 choloyl-CoA hydrolase (EC 2.8.3.25)

Orthologs
  bile acid CoA-transferase (baiF, K15871)

Cross-references
  RHEA: 49435
